Diethylstilbestrol
Cricetulus griseus, Comparative Toxicogenomics Database, MeSH D004054

Effects on cell and tissue processes:
- Diethylstilbestrol results in increased negative regulation of metaphase/anaphase transition of cell cycle, in Ovary, Epithelial Cells, Cell Line (PMID 37247809)
